# N4x-N4y:*-C1a:C8x+C8x-C8x+C8x
KEGG reaction class RC00655 (atom-type changes at the reaction centre, the different atoms and the matched atoms)

Substrate-product pairs:
  Histamine / N-Methylhistamine
  Protein histidine / Protein N(tau)-methyl-L-histidine

Reactions:
  S-Adenosyl-L-methionine + Histamine <=> S-Adenosyl-L-homocysteine + N-Methylhistamine (R02155)
  S-Adenosyl-L-methionine + Protein histidine <=> S-Adenosyl-L-homocysteine + Protein N(tau)-methyl-L-histidine (R02627)

Pathways:
  Histidine metabolism (rn00340)
  Metabolic pathways (rn01100)

Orthologs:
  histamine N-methyltransferase [EC:2.1.1.8] (K00546)
